N-(2-(7-(cyclohexylmethyl)-1,6-dihydro-2H-indeno(5,4-b)furan-8-yl)ethyl)acetamide
Homo sapiens, Comparative Toxicogenomics Database, MeSH C559869

Interactions in context:
- N-(2-(7-(cyclohexylmethyl)-1,6-dihydro-2H-indeno(5,4-b)furan-8-yl)ethyl)acetamide binds to and results in increased activity of MTNR1B protein (PMID 21473625)
